MNXR122018: RXN-7754.c

Reaction: S-adenosyl-L-homocysteine + H(+) + (2S)-hesperetin = (S)-eriodictyol + S-adenosyl-L-methionine
Mass and charge balanced.
EC numbers: 2.1.1

The same reaction in each source database:
- MetaCyc RXN-7754: S-adenosyl-L-methionine + (2S)-eriodictyol => H+ + (2S)-hesperetin + S-adenosyl-L-homocysteine
- ModelSEED rxn24424 (RXN-7754.c): S-Adenosyl-L-methionine + Eriodictyol = S-Adenosyl-homocysteine + H+ + Hesperetin
